MNXR205484: reaction in the MetaNetX namespace

Reaction: acetyl-CoA + undecanoyl-CoA + 4 H(+) = 3-Oxotridecanoyl-CoA + CoA
Mass and charge balanced.
Compounds:
- acetyl-CoA (MNXM1104266; chebi:57288), C23H34N7O17P3S, charge -4, SMILES CC(=O)SCCNC(=O)CCNC(=O)[C@H](O)C(C)(C)COP(=O)([O-])OP(=O)([O-])OC[C@H]1O[C@@H](N2C=NC3=C2N=CN=C3N)[C@H](O)[C@@H]1OP(=O)([O-])[O-]
- undecanoyl-CoA (MNXM1104752; chebi:77547), C32H52N7O17P3S, charge -4, SMILES CCCCCCCCCCC(=O)SCCNC(=O)CCNC(=O)[C@H](O)C(C)(C)COP(=O)([O-])OP(=O)([O-])OC[C@H]1O[C@@H](N2C=NC3=C2N=CN=C3N)[C@H](O)[C@@H]1OP(=O)([O-])[O-]
- H(+) (MNXM1; mnx:PROTON), H, charge 1, SMILES [H+]
- 3-Oxotridecanoyl-CoA (MNXM1554233; hmdb:HMDB0301136), C34H58N7O18P3S, charge 0, SMILES CCCCCCCCCCC(=O)CC(=O)SCCNC(=O)CCNC(=O)C(O)C(C)(C)COP(=O)(O)OP(=O)(O)OCC1OC(N2C=NC3=C(N)N=CN=C32)C(O)C1OP(=O)(O)O
- CoA (MNXM727276; chebi:57287), C21H32N7O16P3S, charge -4, SMILES CC(C)(COP(=O)([O-])OP(=O)([O-])OC[C@H]1O[C@@H](N2C=NC3=C2N=CN=C3N)[C@H](O)[C@@H]1OP(=O)([O-])[O-])[C@@H](O)C(=O)NCCC(=O)NCCS

The same reaction in each source database:
- VMH HMR_3189: Coenzyme A + 3-Oxotridecanoyl Coenzyme A => Acetyl-CoA + Undecanoyl-CoA
